Reaction: 1D-myo-inositol 2,4,5-triphosphate + H2O = Inositol 2,4-bisphosphate + phosphate
Not balanced or not checked.
Compounds:
- 1D-myo-inositol 2,4,5-triphosphate (MNXM163348; chebi:177296), C6H9O15P3, charge -6, SMILES O=P([O-])([O-])O[C@H]1[C@@H](O)[C@H](O)[C@@H](OP(=O)([O-])[O-])[C@H](OP(=O)([O-])[O-])[C@H]1O
- H2O (WATER; mnx:WATER), H2O, charge 0, SMILES [H]O[H]
- Inositol 2,4-bisphosphate (MNXM168001; sabiorkM:23072)
- phosphate (MNXM9; chebi:43474), HO4P, charge -2, SMILES [H]OP(=O)([O-])[O-]

The same reaction in each source database:
- SABIO-RK: H2O + Inositol 2,4,5-trisphosphate = Phosphate + Inositol 2,4-bisphosphate

Names: phosphoinositide 5-phosphatase
EC numbers: 3.1.3.36 (phosphoinositide 5-phosphatase)
Source identifiers: SABIO-RK 7975
MetaNetX MNXR133597
